Hierarchy: Transcription Factors (part 3 of 3)
KEGG BRITE hierarchy ko03000

[Prokaryotic type]
    K06146 idnR, gntH; LacI family transcriptional regulator, gluconate utilization system Gnt-II transcriptional activator
    K12113 ebgR; LacI family transcriptional regulator, ebg operon repressor
    K16136 malI; LacI family transcriptional regulator, maltose regulon regulatory protein
    K17640 bxlR; LacI family transcriptional regulator, xylobiose transport system transcriptional regulator
    K26609 exuR; LacI family transcriptional regulator, galacturonate utilization repressor
  GntR family
    K02103 araR; GntR family transcriptional regulator, arabinose operon transcriptional repressor
    K03482 yidP; GntR family transcriptional regulator, glv operon transcriptional regulator
    K03486 treR2, treR; GntR family transcriptional regulator, trehalose operon transcriptional repressor
    K03489 yydK; GntR family transcriptional regulator, transcriptional regulator of bglA
    K03492 gmuR; GntR family transcriptional regulator, regulator of glucomannan utilization
    K02043 phnF; GntR family transcriptional regulator, phosphonate transport system regulatory protein
    K05836 hutC; GntR family transcriptional regulator, histidine utilization repressor
    K10711 frlR; GntR family transcriptional regulator, frlABCD operon transcriptional regulator
    K11922 mngR, farR; GntR family transcriptional regulator, mannosyl-D-glycerate transport/metabolism system repressor
    K24966 gamR; GntR family transcriptional regulator, amino sugar utilization regulator
    K24967 nagR; GntR family transcriptional regulator, N-acetylglucosamine utilization regulator
    K24968 phnF; GntR family transcriptional regulator, repressor of the phnDCE operon
    K24969 dasR; GntR family transcriptional regulator, nutrient-sensing system regulator
    K03710 K03710; GntR family transcriptional regulator
    K03603 fadR; GntR family transcriptional regulator, negative regulator for fad regulon and positive regulator of fabA
    K05799 pdhR; GntR family transcriptional regulator, transcriptional repressor for pyruvate dehydrogenase complex
    K11474 glcC; GntR family transcriptional regulator, glc operon transcriptional activator
    K13637 uxuR; GntR family transcriptional regulator, uxu operon transcriptional repressor
    K19775 exuR; GntR family transcriptional regulator, hexuronate regulon transcriptional repressor
    K14348 lldR; GntR family transcriptional regulator, L-lactate dehydrogenase operon regulator
    K19776 dgoR; GntR family transcriptional regulator, galactonate operon transcriptional repressor
    K22104 nanR; GntR family transcriptional regulator, sialic acid-inducible nan operon repressor
    K00375 K00375; GntR family transcriptional regulator / MocR family aminotransferase
    K18907 norG; GntR family transcriptional regulator, regulator for abcA and norABC
    K07978 plmA; GntR family transcriptional regulator
    K07979 ytrA; GntR family transcriptional regulator
    K11476 gntR; GntR family transcriptional regulator, gluconate operon transcriptional repressor
    K11475 vanR; GntR family transcriptional regulator, vanillate catabolism transcriptional regulator
    K13654 mcbR; GntR family transcriptional regulator, colanic acid and biofilm gene transcriptional regulator
    K15735 csiR; GntR family transcriptional regulator, carbon starvation induced regulator
    K22293 rspR; GntR family transcriptional regulator, rspAB operon transcriptional repressor
    K23015 lgoR; GntR family transcriptional regulator, transcriptional activator for L-galactonate catabolism
    K23466 tgnR; GntR family transcriptional regulator, trigonelline degradation regulator
  TetR/AcrR family
    K18476 tetR; TetR/AcrR family transcriptional regulator, tetracycline repressor protein
    K19047 tetC; TetR/AcrR family transcriptional regulator, repressor of tetCD
    K02167 betI; TetR/AcrR family transcriptional regulator, transcriptional repressor of bet genes
    K03577 acrR, smeT; TetR/AcrR family transcriptional regulator, acrAB operon repressor
    K18136 acrR; TetR/AcrR family transcriptional regulator, multidrug resistance operon repressor
    K05501 slmA, ttk; TetR/AcrR family transcriptional regulator
    K09017 rutR; TetR/AcrR family transcriptional regulator
    K10913 hapR, luxR, litR; TetR/AcrR family transcriptional regulator, hemagglutinin/protease regulatory protein
    K19736 aefR; TetR/AcrR family transcriptional regulator, regulator of autoinduction and epiphytic fitness
    K13770 ysiA, fadR; TetR/AcrR family transcriptional regulator, fatty acid metabolism regulator protein
    K16137 nemR; TetR/AcrR family transcriptional regulator, transcriptional repressor for nem operon
    K16138 uidR; TetR/AcrR family transcriptional regulator, repressor for uid operon
    K18301 mexL; TetR/AcrR family transcriptional regulator, mexJK operon transcriptional repressor
    K18129 mexZ; TetR/AcrR family transcriptional regulator, mexXY operon repressor
    K18130 nalC; TetR/AcrR family transcriptional regulator, transcriptional repressor NalC
    K18135 nalD; TetR/AcrR family transcriptional regulator, repressor of the mexAB-oprM multidrug resistance operon
    K18137 adeN; TetR/AcrR family transcriptional regulator, repressor of the adeIJK operon
    K18140 envR, acrS; TetR/AcrR family transcriptional regulator, acrEF/envCD operon repressor
    K18294 nfxB; TetR/AcrR family transcriptional regulator, mexCD-oprJ operon repressor
    K18905 ameR, rmiR; TetR/AcrR family transcriptional regulator, repressor of the ameABC operon
    K18937 lfrR; TetR/AcrR family transcriptional regulator, repressor for lfrA
    K18938 qacR; TetR/AcrR family transcriptional regulator, repressor for qacA
    K18939 lmrA, yxaF; TetR/AcrR family transcriptional regulator, lmrAB and yxaGH operons repressor
    K18992 cmeR; TetR/AcrR family transcriptional regulator, cmeABC operon repressor
    K19060 mphR; TetR/AcrR family transcriptional regulator, macrolide resistance operon repressor
    K19335 bdcR; TetR/AcrR family transcriptional regulator, repressor for divergent bdcA
    K20325 fhrR; TetR/AcrR family transcriptional regulator, Clp-modulated transcription factor
    K21453 icaR; TetR/AcrR family transcriptional regulator, biofilm operon repressor
    K21961 ethR, etaR; TetR/AcrR family transcriptional regulator, ethionamide resistance regulator
    K21962 acnR; TetR/AcrR family transcriptional regulator, transcriptional repressor of aconitase
    K22041 comR; TetR/AcrR family transcriptional regulator, copper-responsive repressor
    K22105 fabR; TetR/AcrR family transcriptional regulator, fatty acid biosynthesis regulator
    K22106 fatR, bscR; TetR/AcrR family transcriptional regulator, repressor of fatR-cypB operon
    K22107 kstR; TetR/AcrR family transcriptional regulator, cholesterol catabolism regulator
    K22108 kstR2; TetR/AcrR family transcriptional regulator, cholesterol catabolism regulator
    K22294 nicS; TetR/AcrR family transcriptional regulator, upper aerobic nicotinate degradation pathway regulator
    K23777 cecR; TetR/AcrR family transcriptional regulator, regulator of cefoperazone and chloramphenicol sensitivity
    K24699 mftR; TetR/AcrR family transcriptional regulator, regulator of mycofactocin system
    K27107 mce3R; TetR/AcrR family transcriptional regulator, mce3 operon repressor
    K22295 K22295; TetR/AcrR family transcriptional regulator, repressor for neighboring sulfatase
    K29207 K29207; TetR/AcrR family transcriptional regulator, regulator of siderophore biosynthetic gene cluster
    K23778 rcdA; TetR/AcrR family transcriptional regulator, regulator of biofilm formation and stress response
  Lrp/AsnC family
    K03718 asnC; Lrp/AsnC family transcriptional regulator, regulator for asnA, asnC and gidA
    K03719 lrp; Lrp/AsnC family transcriptional regulator, leucine-responsive regulatory protein
    K06154 lysM; Lrp/AsnC family transcriptional regulator, involved in the regulation of lysine biosynthesis
    K15782 doeX; Lrp/AsnC family transcriptional regulator, regulator of ectoine-degradation genes
    K05800 decR, cyuR; Lrp/AsnC family transcriptional regulator, cysteine-sensing transcriptional activator
    K26601 azlB; Lrp/AsnC family transcriptional regulator, repressor for azl operon
  LuxR family
    K15852 luxR, vanR; LuxR family transcriptional regulator, transcriptional activator of the bioluminescence operon
    K18304 lasR; LuxR family transcriptional regulator, quorum-sensing system regulator LasR
    K18099 rhlR, phzR; LuxR family transcriptional regulator, quorum-sensing system regulator RhlR
    K18098 bjaR1, rpaR, rhiR; LuxR family transcriptional regulator, quorum-sensing system regulator BjaR1
    K07782 sdiA; LuxR family transcriptional regulator, quorum-sensing system regulator SdiA
    K19666 solR, cepR, tofR; LuxR family transcriptional regulator, quorum-sensing system regulator SolR
    K20540 cepR2; LuxR family transcriptional regulator, quorum-sensing system regulator CepR2
    K19731 cciR; LuxR family transcriptional regulator, quorum-sensing system regulator CciR
    K19732 traR; LuxR family transcriptional regulator, activator of conjugal transfer of Ti plasmids
    K19733 sinR, avsR; LuxR family transcriptional regulator, quorum-sensing system regulator SinR
    K19734 expR; LuxR family transcriptional regulator, quorum-sensing system regulator ExpR
    K20252 cinR; LuxR family transcriptional regulator, quorum-sensing system regulator CinR
    K20253 bisR; LuxR family transcriptional regulator, quorum-sensing system regulator BisR
    K21697 vjbR; LuxR family transcriptional regulator, quorum-sensing system regulator VjbR
    K21963 ecpR, matA; LuxR family transcriptional regulator, Mat/Ecp fimbriae transcriptional regulator
    K25873 raiR; LuxR family transcriptional regulator, quorum-sensing system regulator RaiR
    K07781 rcsA; LuxR family transcriptional regulator, capsular biosynthesis positive transcription factor
    K04333 csgD; LuxR family transcriptional regulator, csgAB operon transcriptional regulatory protein
    K01994 gerE; LuxR family transcriptional regulator, transcriptional regulator of spore coat protein
    K20330 toxJ; LuxR family transcriptional regulator, activator of tox operons
    K20334 cviR; LuxR family transcriptional regulator, quorum-sensing system regulator CviR
    K20918 vpsT; LuxR family transcriptional regulator, positive regulator of biofilm formation
    K21685 ramA; LuxR family transcriptional regulator, regulator of acetate metabolism
    K21901 dctR; LuxR family transcriptional regulator, dicarboxylate transport regulator
    K22650 bglJ; LuxR family transcriptional regulator, regulator of transport and utilization of aryl beta-glucosides
    K24912 ramR, amfR; LuxR family transcriptional regulator, transcriptional activator for aerial hyphae formation
    K03556 malT; LuxR family transcriptional regulator, maltose regulon positive regulatory protein
    K21748 alkS; LuxR family transcriptional regulator, alkane degradation pathway regulator
    K16247 gutR; LuxR family transcriptional regulator, glucitol operon activator
    K21907 gadE; LuxR family transcriptional regulator, glutamate-dependent acid resistance regulator
  MarR family
    K03712 marR; MarR family transcriptional regulator, multiple antibiotic resistance protein MarR
    K06075 slyA; MarR family transcriptional regulator, transcriptional regulator for hemolysin
    K09682 hpr; MarR family transcriptional regulator, protease production regulatory protein HPr
    K15973 mhqR; MarR family transcriptional regulator, 2-MHQ and catechol-resistance regulon repressor
    K15974 emrR, mprA; MarR family transcriptional regulator, negative regulator of the multidrug operon emrRAB
    K18131 mexR; MarR family transcriptional regulator, repressor of the mexAB-oprM multidrug resistance operon
    K18906 mgrA; MarR family transcriptional regulator, multiple gene regulator MgrA
    K18909 mepR; MarR family transcriptional regulator, repressor for mepA
    K20338 rot; MarR family transcriptional regulator, global regulator for virulence
    K21454 tcaR; MarR family transcriptional regulator, teicoplanin-associated locus regulator
    K22296 nicR; MarR family transcriptional regulator, lower aerobic nicotinate degradation pathway regulator
    K22489 hosA; MarR family transcriptional regulator, temperature-dependent positive regulator of motility
    K23775 ohrR; MarR family transcriptional regulator, organic hydroperoxide resistance regulator
    K25883 expG, wggR; MarR family transcriptional regulator, exopolysaccharide II synthesis transcriptional activator
  MerR family
    K03713 glnR; MerR family transcriptional regulator, glutamine synthetase repressor
    K08365 merR; MerR family transcriptional regulator, mercuric resistance operon regulatory protein
    K19057 merD; MerR family transcriptional regulator, mercuric resistance operon regulatory protein
    K19591 cueR; MerR family transcriptional regulator, copper efflux regulator
    K11923 cueR; MerR family transcriptional regulator, copper efflux regulator
    K13638 zntR; MerR family transcriptional regulator, Zn(II)-responsive regulator of zntA
    K13639 soxR; MerR family transcriptional regulator, redox-sensitive transcriptional activator SoxR
    K13640 hspR; MerR family transcriptional regulator, heat shock protein HspR
    K19575 bmrR; MerR family transcriptional regulator, activator of bmr gene
    K19592 golS; MerR family transcriptional regulator, gold-responsive activator of gol and ges genes
    K21089 mlrA; MerR family transcriptional regulator, activator of the csg genes
    K21743 mta; MerR family transcriptional regulator, multidrug-efflux activator
    K21744 tipA; MerR family transcriptional regulator, thiopeptide resistance regulator
    K21745 adhR; MerR family transcriptional regulator, aldehyde-responsive regulator
    K21972 bluR; MerR family transcriptional regulator, repressor of blue light- and temperature-responsive genes
    K22491 litR; MerR family transcriptional regulator, light-induced transcriptional regulator
    K23776 tnrA; MerR family transcriptional regulator, global nitrogen regulator
    K21902 yfmP; MerR family transcriptional regulator, repressor of the yfmOP operon
  Fur family
    K03711 fur, zur, furB; Fur family transcriptional regulator, ferric uptake regulator
    K22297 furA; Fur family transcriptional regulator, stress-responsive regulator
    K09823 zur; Fur family transcriptional regulator, zinc uptake regulator
    K02076 zurR, zur; Fur family transcriptional regulator, zinc uptake regulator
    K09825 perR; Fur family transcriptional regulator, peroxide stress response regulator
    K09826 irr; Fur family transcriptional regulator, iron response regulator
  IclR family
    K13641 iclR; IclR family transcriptional regulator, acetate operon repressor
    K02624 pcaR; IclR family transcriptional regulator, pca regulon regulatory protein
    K05818 mhpR; IclR family transcriptional regulator, mhp operon transcriptional activator
    K10973 allR; IclR family transcriptional regulator, negative regulator of allantoin and glyoxylate utilization operons
    K19333 kdgR; IclR family transcriptional regulator, KDG regulon repressor
    K20329 qsmR; IclR family transcriptional regulator, positive regulator for flagellar biogenesis
    K20539 blcR; IclR family transcriptional regulator, blcABC operon repressor
    K21602 plaR; IclR family transcriptional regulator, regulator of plant utilization
    K21827 arcR; IclR family transcriptional regulator, arginine deiminase pathway regulator
    K27923 mscR; IclR family transcriptional regulator, msc operon activator
    K28897 gacR; IclR family transcriptional regulator, DeLey-Doudoroff pathway activator
  CRP/FNR family
    K10914 crp; CRP/FNR family transcriptional regulator, cyclic AMP receptor protein
    K01420 fnr; CRP/FNR family transcriptional regulator, anaerobic regulatory protein
    K13642 ftrB; CRP/FNR family transcriptional regulator, transcriptional activator FtrB
    K15861 fixK; CRP/FNR family transcriptional regulator, nitrogen fixation regulation protein
    K21555 cooA; CRP/FNR family transcriptional regulator, carbon monoxide oxidation system transcription regulator
    K21556 malR; CRP/FNR family transcriptional regulator, polysaccharide utilization system transcription regulator
    K21558 cprK; CRP/FNR family transcriptional regulator, reductive dehalogenation system regulator
    K21560 prfA; CRP/FNR family transcriptional regulator, listeriolysin regulatory protein
    K21561 ntcA; CRP/FNR family transcriptional regulator, global nitrogen regulator
    K21562 flp; CRP/FNR family transcriptional regulator, anaerobic regulatory protein
    K21563 dnr; CRP/FNR family transcriptional regulator, dissimilatory nitrate respiration regulator
    K21564 nnrR; CRP/FNR family transcriptional regulator, nitrogen oxide reductase regulator
    K21828 arcR; CRP/FNR family transcriptional regulator, arginine deiminase pathway regulator
    K21884 cmr; CRP/FNR family transcriptional regulator, cAMP and macrophage regulator
    K22490 ldrP; CRP/FNR family transcriptional regulator, LitR-dependent transcriptional activator
    K16326 yeiL; CRP/FNR family transcriptional regulator, putaive post-exponential-phase nitrogen-starvation regulator
  Rrf2 family
    K13643 iscR; Rrf2 family transcriptional regulator, iron-sulfur cluster assembly transcription factor
    K13771 nsrR; Rrf2 family transcriptional regulator, nitric oxide-sensitive transcriptional repressor
    K13772 rirA; Rrf2 family transcriptional regulator, iron-responsive regulator
    K17472 cymR; Rrf2 family transcriptional regulator, cysteine metabolism repressor
    K19587 oqxR; Rrf2 family transcriptional regulator, repressor of oqxAB
  ArsR family
    K03892 arsR; ArsR family transcriptional regulator, arsenate/arsenite/antimonite-responsive transcriptional repressor
    K23988 arsR-arsC; ArsR family transcriptional regulator, arsenate/arsenite/antimonite-responsive transcriptional repressor / arsenate reductase (thioredoxin) [EC:1.20.4.4]
    K21885 cmtR; ArsR family transcriptional regulator, cadmium/lead-responsive transcriptional repressor
    K21886 nmtR; ArsR family transcriptional regulator, nickel/cobalt-responsive transcriptional repressor
    K21903 cadC, smtB; ArsR family transcriptional regulator, lead/cadmium/zinc/bismuth-responsive transcriptional repressor
    K22043 czrA; ArsR family transcriptional regulator, zinc-responsive transcriptional repressor
    K22298 smtB; ArsR family transcriptional regulator, zinc-responsive transcriptional repressor
    K22042 hlyU; ArsR family transcriptional regulator, virulence genes transcriptional regulator
    K26993 sdpR; ArsR family transcriptional regulator, repressor of sdpIR and other operons
    K29059 csmR; ArsR family transcriptional regulator, cell shape and motility regulator
    K07721 K07721; ArsR family transcriptional regulator
  XRE family
    K15546 boxR, bzdR; XRE family transcriptional regulator, aerobic/anaerobic benzoate catabolism transcriptional regulator
    K19449 sinR; XRE family transcriptional regulator, master regulator for biofilm formation
    K21686 prpR; XRE family transcriptional regulator, fatty acid utilization regulator
    K07110 ramB; XRE family transcriptional regulator, fatty acid utilization regulator
    K22206 thiR; XRE family transcriptional regulator, thiamine biosynthesis regulator
    K23779 sutR; XRE family transcriptional regulator, regulator of sulfur utilization
    K19417 slrR; XRE family transcriptional regulator, biofilm formation regulator
    K27043 clgR; XRE family transcriptional regulator, stress-response regulator
  PadR family
    K26739 padR; PadR family transcriptional regulator, phenolic acid-responsive transcriptional regulator
    K10917 aphA; PadR family transcriptional regulator, regulatory protein AphA
    K26740 vanR; PadR family transcriptional regulator, regulator of vanillate utilization
    K26741 ladR; PadR family transcriptional regulator, multidrug transcriptional repressor LadR
    K26742 lmrR; PadR family transcriptional regulator, multidrug transcriptional repressor LmrR
    K26743 pex; PadR family transcriptional regulator, circadian period extender
    K23305 gvpE; PadR family transcriptional regulator, activator of gas vesicle formation
    K10947 K10947; PadR family transcriptional regulator
  Other families
    K26252 dtxR, ideR; DtxR family transcriptional regulator, iron-dependent repressor
    K03709 troR, sirR, scaR, mntR; DtxR family transcriptional regulator, Mn-dependent transcriptional regulator
    K11924 mntR; DtxR family transcriptional regulator, manganese transport regulator
    K23238 rpiR, alsR; RpiR family transcriptional regulator, repressor of rpiB and als operon
    K03481 glvR; RpiR family transcriptional regulator, glv operon transcriptional regulator
    K15835 murR; RpiR family transcriptional regulator, murPQ operon repressor
    K19337 hexR; RpiR family transcriptional regulator, carbohydrate utilization regulator
    K02171 blaI; BlaI family transcriptional regulator, penicillinase repressor
    K02546 mecI; BlaI family transcriptional regulator, methicillin resistance regulatory protein
    K03524 birA; BirA family transcriptional regulator, biotin operon repressor / biotin---[acetyl-CoA-carboxylase] ligase [EC:6.3.4.15]
    K03557 fis; Fis family transcriptional regulator, factor for inversion stimulation protein
    K03720 trpR; TrpR family transcriptional regulator, trp operon repressor
    K02688 prpR; transcriptional regulator, propionate catabolism operon regulatory protein
    K07724 ner, nlp, sfsB; Ner family transcriptional regulator
    K11925 sgrR; SgrR family transcriptional regulator
    K06211 nadR; HTH-type transcriptional regulator, transcriptional repressor of NAD biosynthesis genes [EC:2.7.7.1 2.7.1.22]
    K13655 mqsA; HTH-type transcriptional regulator / antitoxin MqsA
    K14056 puuR; HTH-type transcriptional regulator, repressor for puuD
    K15773 hipB; HTH-type transcriptional regulator / antitoxin HipB
    K18830 pezA; HTH-type transcriptional regulator / antitoxin PezA
    K20480 nprR, nprA; HTH-type transcriptional regulator, quorum sensing regulator NprR
    K20342 comR; HTH-type transcriptional regulator, regulator for ComX
    K20373 rgg2; HTH-type transcriptional regulator, SHP2-responsive activator
    K20374 rgg3; HTH-type transcriptional regulator, SHP3-responsive repressor
    K22299 rghR; HTH-type transcriptional regulator, competence development regulator
    K22300 dicA; HTH-type transcriptional regulator, cell division transcriptional repressor
    K20391 plcR; HTH-type transcriptional regulator, pleiotropic regulator of extracellular virulence genes
    K20375 ropB, rgg1; HTH-type transcriptional regulator, pheromone-responsive regulator
    K20380 traA; HTH-type transcriptional regulator, pheromone-responsive repressor
    K18831 higA; HTH-type transcriptional regulator / antitoxin HigA
    K20388 cylR2; HTH-type transcriptional regulator, cytolysin regulator
    K20377 prgX; HTH-type transcriptional regulator, major conjugation operon repressor
    K21557 susR; HTH-type transcriptional regulator, polysaccharide utilization system transcription regulator
    K09720 nrpRI; HTH-type transcriptional regulator, global nitrogen regulator NrpRI
    K22109 gbsR; HTH-type transcriptional regulator, glycine betaine synthesis regulator
    K22301 opcR; HTH-type transcriptional regulator, osmoprotectant uptake regulator
    K23356 trmB; HTH-type transcriptional regulator, sugar sensing transcriptional regulator
    K06930 bat; HTH-type transcriptional regulator, bacterioopsin transcriptional activator and related proteins
    K23348 dmsR; HTH-type transcriptional regulator, dimethyl sulfoxide reductase transcription regulator
    K09714 tfx; HTH-type transcriptional regulator, fmd operon transcriptional regulator
    K09685 purR; HTH-type transcriptional regulator, purine operon repressor
    K26599 gfcR; HTH-type transcriptional regulator, activator of D-glucose/D-fructose catabolism
    K10941 flrA, fleQ, flaK; sigma-54 dependent transcriptional regulator, flagellar regulatory protein
    K18219 txr; sigma-54 dependent transcriptional regulator, tetracycline resistant transcriptional regulator
    K20919 vpsR, cpsR; sigma-54 dependent transcriptional regulator, positive regulator of biofilm formation
    K17473 dgaR; sigma-54 dependent transcriptional regulator, dga operon transcriptional activator
    K19505 gfrR; sigma-54 dependent transcriptional regulator, gfr operon transcriptional activator
    K21405 acoR; sigma-54 dependent transcriptional regulator, acetoin dehydrogenase operon transcriptional activator AcoR
    K11908 vasH; sigma-54 dependent transcriptional regulator
    K11917 sfa3; sigma-54 dependent transcriptional regulator
    K11914 sfa2; sigma-54 dependent transcriptional regulator
    K26990 rsoA; sigma-O factor regulatory protein RsoA
    K12146 hyfR; hydrogenase-4 transcriptional activator
    K12266 norR; anaerobic nitric oxide reductase transcription regulator
    K15836 fhlA; formate hydrogenlyase transcriptional activator
    K02584 nifA; Nif-specific regulatory protein
    K02647 cdaR; carbohydrate diacid regulator
    K06714 rocR; arginine utilization regulatory protein
    K02019 modE; molybdate transport system regulatory protein
    K01926 rex; redox-sensing transcriptional repressor
    K03706 codY; transcriptional pleiotropic repressor
    K17071 dcmR; transcriptional repressor of dcmA and dcmR
    K07725 csa3; CRISPR-associated protein Csa3
    K21829 dauR; D-arginine utilization repressor
    K27097 espR; ESX-1-secreted protein regulator
    K07726 K07726; putative transcriptional regulator
    K07727 K07727; putative transcriptional regulator
    K07728 K07728; putative transcriptional regulator
    K07729 K07729; putative transcriptional regulator
    K07730 K07730; putative transcriptional regulator
    K07731 K07731; putative transcriptional regulator
Ribbon-helix-helix
  CopG family
    K07722 nikR; CopG family transcriptional regulator, nickel-responsive regulator
    K07723 ndoAI; CopG family transcriptional regulator / antitoxin EndoAI
  Other families
    K03764 metJ; MetJ family transcriptional regulator, methionine regulon repressor
    K13821 putA; RHH-type transcriptional regulator, proline utilization regulon repressor / proline dehydrogenase / delta 1-pyrroline-5-carboxylate dehydrogenase [EC:1.5.5.2 1.2.1.88]
    K18918 relB; RHH-type transcriptional regulator, rel operon repressor / antitoxin RelB
Other transcription factors
  BglG family
    K03488 licT, bglG; beta-glucoside operon transcriptional antiterminator
    K26931 sacY; levansucrase and sucrase synthesis operon transcriptional antiterminator
    K26932 sacT; sacPA operon transcriptional antiterminator
    K03480 glcT; transcriptional antiterminator
    K03493 bglG1; transcriptional antiterminator
    K03483 mtlR; mannitol operon transcriptional activator
    K02538 manR; mannose operon transcriptional activator
    K03491 licR; probable licABCH operon transcriptional regulator
    K18531 frvR; putative frv operon regulatory protein
    K22976 atxA; anthrax toxin expression trans-acting positive regulator
    K22977 acpA; capsule synthesis positive regulator AcpA
    K22980 acpB; capsule synthesis positive regulator AcpB
  Others
    K18955 whiB1_2_3_4; WhiB family transcriptional regulator, redox-sensing transcriptional regulator
    K18956 whiB5; WhiB family transcriptional regulator, redox-sensing transcriptional regulator
    K18957 whiB6; WhiB family transcriptional regulator, redox-sensing transcriptional regulator
    K18958 whiB7; WhiB family transcriptional regulator, redox-sensing transcriptional regulator
    K19339 nosR; NosR/NirI family transcriptional regulator, nitrous oxide reductase regulator
    K19343 nirI; NosR/NirI family transcriptional regulator, nitrite reductase regulator
    K21559 cprC; NosR/NirI family transcriptional regulator, putative reductive dehalogenation system regulator
    K23239 frmR; FrmR/RcnR family transcriptional regulator, repressor of frmRAB operon
    K23240 rcnR; FrmR/RcnR family transcriptional regulator, repressor of rcnA expression
    K21600 csoR, ricR; CsoR family transcriptional regulator, copper-sensing transcriptional repressor
    K09684 pucR; PucR family transcriptional regulator, purine catabolism regulatory protein
    K23253 putR; PucR family transcriptional regulator, proline-responsive transcriptional activator
    K06284 abrB, abh; AbrB family transcriptional regulator, transcriptional pleiotropic regulator of transition state genes
    K04769 spoVT; AbrB family transcriptional regulator, stage V sporulation protein T
    K21696 rcoM; LytTR family transcriptional regulator, CO-responsive transcriptional regulator RcoM
    K05527 bolA; BolA family transcriptional regulator, general stress-responsive regulator
    K22894 embR; SARP family transcriptional regulator, regulator of embCAB operon
    K03497 parB, spo0J; ParB family transcriptional regulator, chromosome partitioning protein
    K23371 sbnI; L-serine kinase (ATP) / ParB family transcriptional regulator, heme-responsive regulator [EC:2.7.1.225]
    K07736 carD; CarD family transcriptional regulator, regulator of rRNA transcription
    K25884 mucR, rosR; MucR family transcriptional regulator, transcriptional regulator of exopolysaccharide biosynthesis
    K02443 glpP; glycerol uptake operon antiterminator
    K02531 lacT; transcriptional antiterminator
    K05785 rfaH; transcriptional antiterminator RfaH
    K03402 argR, ahrC; transcriptional regulator of arginine metabolism
    K02565 nagC; N-acetylglucosamine repressor
    K15545 mlc; transcriptional regulator of PTS gene
    K02562 mtlR; mannitol operon repressor
    K03705 hrcA; heat-inducible transcriptional repressor
    K03707 tenA; thiaminase (transcriptional activator TenA) [EC:3.5.99.2]
    K10810 tenI; thiazole tautomerase (transcriptional regulator TenI) [EC:5.3.99.10]
    K03708 ctsR; transcriptional regulator of stress and heat shock response
    K03721 tyrR; transcriptional regulator of aroF, aroG, tyrA and aromatic amino acid transport
    K03765 cadC; transcriptional activator of cad operon
    K22486 hilA; transcriptional regulator HilA, main transcriptional regulator of SPI1
    K03567 gcvR; glycine cleavage system transcriptional repressor
    K02616 paaX; phenylacetic acid degradation operon negative regulatory protein
    K03974 pspF; psp operon transcriptional activator
    K03973 pspC; phage shock protein C
    K05311 cggR; central glycolytic genes regulator
    K05346 deoR; deoxyribonucleoside regulator
    K11531 lsrR; lsr operon transcriptional repressor
    K05519 med; transcriptional activator of comK gene
    K05880 dhaR; transcriptional activator for dhaKLM operon
    K06140 rnk; regulator of nucleoside diphosphate kinase
    K06285 mtrB; transcription attenuation protein (tryptophan RNA-binding attenuator protein)
    K02825 pyrR; pyrimidine operon attenuation protein / uracil phosphoribosyltransferase [EC:2.4.2.9]
    K06314 rsfA; prespore-specific regulator
    K06315 splA; transcriptional regulator of the spore photoproduct lyase operon
    K07733 alpA; prophage regulatory protein
    K07734 paiB; transcriptional regulator
    K07735 algH; putative transcriptional regulator
    K08277 caiF; transcriptional activator CaiF
    K06204 dksA; RNA polymerase-binding transcription factor
    K07738 nrdR; transcriptional repressor NrdR
    K09683 hutP; hut operon positive regulatory protein
    K11926 crl; sigma factor-binding protein Crl
    K12296 comX1_2; competence protein ComX
    K02250 comK; competence protein ComK
    K14414 rtcR; transcriptional regulatory protein RtcR
    K19667 xpsR; transcriptional activator of eps genes
    K22302 dicC; transcriptional repressor of cell division inhibition gene dicB
    K23306 brz; bacteriorhodopsin-regulating zinc finger protein
    K03925 mraZ; transcriptional regulator MraZ
    K08088 fimY; fimbrial regulator
    K25885 exoR; exopolysaccharide production negative regulator
    K07471 ygiV; probable transcriptional regulator
    K26991 yvrL; membrane-bound negative regulator
  lassification taken and modified from TRANSFAC 7.0
